Possible Homo sapiens genes, matched automatically to the figure's text: ASAH1, HDAC10, SPHK2, SIPA1L2, HDAC6, PPARD, HDAC4, GPHRA, LAMTOR3, PLCG1, GPR155, MAP3K11, PRKD3, HDAC5, ELK1, RFNG

Caption: GPR and HDAC co-regulation network related to epithelium growth. The functions of the first neighbors were predicted by the KEGG pathway analysis. The genes colored in red were the genes that were significantly upregulated after 4 weeks of 30% NFC feeding, and the genes colored in blue were the significantly downregulated genes after 4 weeks of 30% NFC feeding. The signaling pathways regulating the same functions are given with the same line shapes in connection with the corresponding functions. Blue lines indicate that the largest number of signaling pathways was regulated by PLCG1
Paper: Associations among dietary non-fiber carbohydrate, ruminal microbiota and epithelium G-protein-coupled receptor, and histone deacetylase regulations in goats. Hong Shen, et al. Microbiome. 2017;5:123. PMC5606034, Fig. 4
Pathway figure: GPR and HDAC co-regulation network related to epithelium growth
